The Outer Membrane Channel (OMC) Family (TC 1.B.70)
===================================================

Transporter Classification Database family. Class 1: Channels/Pores; subclass 1.B: β-Barrel Porins. Superfamily: Outer Membrane Pore-forming Protein I (OMPP-I) Superfamily.

The OMC family consists of putative porins that are homologous to many other porins although this particular family is poorly characterized. These proteins are derived from proteobacteria of the alpha, beta and gamma subphyla as well as chlorobi and planctomycetes and probably other phyla. They are therefore wide spread in Gram-negative bacteria.